# Vesicular integral-membrane protein VIP36 (gene LMAN2, UniProt Q12907, HMDBP07782, locus 5q35.3); also called Glycoprotein GP36b, Lectin mannose-binding 2

Organism: Homo sapiens
Location: Golgi apparatus membrane; Endoplasmic reticulum membrane; Single-pass type I membrane protein; Single-pass type I membrane protein; Single-pass membrane protein; endoplasmic reticulum-Golgi intermediate compartment membrane
General function: Involved in sugar binding
Specific function: Plays a role as an intracellular lectin in the early secretory pathway. Interacts with N-acetyl-D-galactosamine and high-mannose type glycans and may also bind to O-linked glycans. Involved in the transport and sorting of glycoproteins carrying high mannose-type glycans
Domains: Lectin_leg-like (PF03388)

## Associated metabolites
Calcium

## Gene Ontology
Component: cell part; membrane

## References
PMID 15489334, PMID 12754519, PMID 10444376